A mathematical model

150. rx00369 (biochemical reaction): iP-riboside => iP-ribotide
   modifier: ADK[AT3G09820,AT5G03300]
   note:ADK is in fact phosphorylating CK ribosides. [...] All of the CK ribosides analyzed (iPR, ZR, cZR, and dihydrozeatin riboside [DZR]) showed significant accumulation in both sADK and amiADK plants.
151. rx00372 (biochemical reaction): UDP-Glc + iP => iP-glucosides
   modifier: UGT[AT1G22400,AT2G36750,AT2G36800,AT5G05860,AT5G05870]
   KEGG ath00908
   note:UGT76C1 and UGT76C2 recognized all cytokinins and glucosylated the hormones at the N7 and N9 positions. UGT85A1, UGT73C5, and UGT73C1 recognized trans-zeatin and dihydrozeatin, which have an available hydroxyl group for glucosylation and formed the O-glucosides.
152. rx00376 (biochemical reaction): iP-ribotide => tZ-ribotide
   modifier: CYP735A1,A2[AT1G67110,AT5G38450]
   note:In this study, we demonstrated that the Arabidopsis CYP735A1 and CYP735A2 encode CK hydroxylases that catalyze tZ biosynthesis via the iPRMP-dependent pathway.
153. rx00653: (nothing) => AGO1[AT1G48410] [nucleus]
   modifier: miR168[AT4G19395,MIR168] [cytoplasm] (s_miR168_cyt_pa)
   note:Moreover, we show that in virus-infected plants the elevated level of miR168 is associated with the induced AGO1 mRNA expression but reduced AGO1 protein accumulation [...].
154. rx00379 (biochemical reaction): tZ-ribotide => DZ-ribotide
   KEGG map00908
155. rx00096 (dissociation): NPR1|NPR1 => NPR1[AT1G64280] [cytoplasm] (s_NPR1_cyt_p)
   modifier: TRX-H[AT1G45145,AT5G42980] [cytoplasm] (s_TRXH_cyt_pa)
156. rx00017 (degradation): EIN3(like)[AT2G27050,AT3G20770] [nucleus] (s_EIN3like_nuc_pa) => (nothing)
   modifier: EBF|SCF
157. rx00044 (degradation): JAZ[AT1G17380,AT1G19180,AT1G30135,AT1G48500,AT1G70700,AT1G72450,AT1G74950,AT2G34600,AT3G17860,AT3G43440,AT5G13220,AT5G20900] [nucleus] => (nothing)
   modifier: COI1|JA-Ile|SCF
158. rx00080 (degradation): potyvirus [cytoplasm] (s_potyvirus_cyt_pa) => (nothing)
   modifier: Trichome-initiation
159. rx00112 (degradation): ARF[AT1G19850,AT2G33860,AT5G60450,AT5G62000] [nucleus] (s_ARF_nuc_p) => (nothing)
   modifier: TAS3[AT3G17185,AT5G49615]
160. rx00123 (degradation): WRKY53[AT4G23810] => (nothing)
   modifier: UPL5[AT4G12570]
161. rx00133 (degradation): ROS [cytoplasm] => (nothing)
   modifier: AOX[AT1G32350,AT3G22370]
162. rx00150 (degradation): CAMTA3[AT2G22300,SOTUB04G020530.1.1] [nucleus] => (nothing)
   modifier: SR1IP1[AT5G67385]
163. rx00260 (degradation): ROS [cytoplasm] => (nothing)
   modifier: CAT[AT1G20620,AT1G20630,AT4G35090,SOTUB12G027890.1.1] [peroxisome] (s_CAT_per_pa)
164. rx00261 (degradation): ROS [cytoplasm] => (nothing)
   modifier: APX[AT1G07890,AT3G09640,AT4G09010,AT4G32320,AT4G35000,AT4G35970]
165. rx00262 (degradation): ROS [cytoplasm] => (nothing)
   modifier: GPX[AT1G63460,AT2G25080,AT2G31570,AT2G43350,AT2G48150,AT3G63080,AT4G11600,AT4G31870]
166. rx00275 (degradation): CPS[AT4G02780,SOTUB06G034690.1.1] => (nothing)
   modifier: vsiRNA34327
167. rx00276 (degradation): GA20ox[AT1G44090,AT1G60980,AT4G25420,AT5G07200,AT5G51810,SOTUB01G031210.1.1,SOTUB03G007160.1.1,SOTUB09G017710.1.1,SOTUB10G011620.1.1,SOTUB11G029030.1.1] => (nothing)
   modifier: vsiRNA12986
168. rx00614: CO2-deficiency [chloroplast] (s_CO2deficiency_chl_pr) => CO2-deficiency [chloroplast] (s_CO2deficiency_chl_pra)
   modifier: Waterlogging
   note:The submergence of plant tissues impedes cellular access to O2 and CO2 , which can severely disrupt metabolism
169. rx00615: O2-deficiency => O2-deficiency
   modifier: Waterlogging
   note:The submergence of plant tissues impedes cellular access to O2 and CO2 , which can severely disrupt metabolism
170. rx00282 (degradation): GA3ox[AT1G15550,AT1G80330,AT1G80340,AT4G21690,SOTUB06G023360.1.1] => (nothing)
   modifier: phasiRNA931[PHASIRNA931]
171. rx00297 (degradation): DELLA|GA|GID1 => (nothing)
   modifier: GID|SCF
172. rx00298 (degradation): GA|GID1|SLR1 => (nothing)
   modifier: GID|SCF
173. rx00115 (degradation): potyvirus [cytoplasm] (s_potyvirus_cyt_pa) => (nothing)
   modifier: RISC - vsiRNA [cytoplasm] (s_RISCvsiRNA_cyt_pr)
   note:[...] RNA silencing operates as an innate antiviral defence in higher plants.
174. rx00305 (degradation): MYB33,44,65[AT3G11440,AT5G06100,AT5G67300,SOTUB06G030530.1.1] [cytoplasm] (s_MYB334465_cyt_p) => (nothing)
   modifier: miR159AB[AT1G18075,AT1G73687]
175. rx00307 (degradation): MYB33,44,65[AT3G11440,AT5G06100,AT5G67300,SOTUB06G030530.1.1] [cytoplasm] (s_MYB334465_cyt_p) => (nothing)
   modifier: miR319a-3p[MIR319A-3P]
176. rx00320 (degradation): D53[OS11G0104300] => (nothing)
   modifier: D14|MAX2|SCF
177. rx00004 (transport): Cu2+ [cytoplasm] => Cu2+ [endoplasmic reticulum]
   modifier: HMA[AT1G63440,AT5G44790]
178. rx00031 (transport): OPDA [chloroplast] => OPDA [peroxisome]
   modifier: CTS[AT4G39850] [chloroplast]
179. rx00039 (transport): JA [peroxisome] => JA [cytoplasm]
   modifier: JAT2[AT2G39350]
180. rx00097 (transport): NPR1[AT1G64280] [cytoplasm] (s_NPR1_cyt_pa) => NPR1[AT1G64280] [nucleus] (s_NPR1_nuc_pa)
   modifiers: MOS[AT1G80680,AT4G02150,AT5G05680], SNRK2[AT1G10940,AT1G78290,AT4G33950,SOTUB02G032470.1.1] [cytoplasm] (s_SNRK2_cyt_pa)
   note:SnRK2.8 phosphorylates NPR1 during SAR. The SnRK2.8-mediated phosphorylation of NPR1 is necessary for its nuclear import.
181. rx00005: ETR[AT1G04310,AT1G66340,AT2G40940,AT3G04580,AT3G23150] [endoplasmic reticulum] (s_ETR_er_p) => ETR[AT1G04310,AT1G66340,AT2G40940,AT3G04580,AT3G23150] [endoplasmic reticulum] (s_ETR_er_pa)
   modifier: Cu2+ [endoplasmic reticulum]
182. rx00007: CTR|ETR [endoplasmic reticulum] (s_CTRETR_er_c) => CTR|ETR [endoplasmic reticulum] (s_CTRETR_er_ca)
   modifier: RTE1[AT2G26070]
183. rx00009: EIN2[AT5G03280] [endoplasmic reticulum] (s_EIN2_er_p) => EIN2[AT5G03280] [endoplasmic reticulum] (s_EIN2_er_pa)
   modifier: ETP|SCF
184. rx00015: EIN3(like)[AT2G27050,AT3G20770] [nucleus] (s_EIN3like_nuc_p) => EIN3(like)[AT2G27050,AT3G20770] [nucleus] (s_EIN3like_nuc_pa)
   modifier: EIN2[AT5G03280] [nucleus]
   KEGG k14513
   note:-
185. rx00027: LOX[AT1G17420,AT1G55020,AT1G67560,AT1G72520,AT3G22400,AT3G45140,SOTUB03G034620.1.1] [cytoplasm] (s_LOX_cyt_p) => LOX[AT1G17420,AT1G55020,AT1G67560,AT1G72520,AT3G22400,AT3G45140,SOTUB03G034620.1.1] [cytoplasm] (s_LOX_cyt_pa)
   modifier: MPK4[AT4G01370] [cytoplasm] (s_MPK4_cyt_pa)
186. rx00095: TRX-H[AT1G45145,AT5G42980] [cytoplasm] (s_TRXH_cyt_p) => TRX-H[AT1G45145,AT5G42980] [cytoplasm] (s_TRXH_cyt_pa)
   modifier: ROS [cytoplasm]
187. rx00549 (biochemical reaction): Violaxanthin => 9-cis-Violaxanthin
   modifier: VISO[unknown]
   KEGG r06950, KEGG ath00906
   note:in another possible pathway an unknown isomerase catalyzes all-trans-violaxanthin to 9′-cis-violaxanthin directly
188. rx00114: NPR1[AT1G64280] [cytoplasm] (s_NPR1_cyt_p) => NPR1[AT1G64280] [cytoplasm] (s_NPR1_cyt_pa)
   modifier: SA [cytoplasm]
189. rx00136: ERF6[AT4G17490] [nucleus] (s_ERF6_nuc_p) => ERF6[AT4G17490] [nucleus] (s_ERF6_nuc_pa)
   modifier: MPK3,6[AT2G43790,AT3G45640] [cytoplasm] (s_MPK36_cyt_pa)
190. rx00573: (nothing) => PIF7[AT5G61270]
   modifier: Heat
   note:Warm temperatures alter the structure of a hairpin structure in the mRNA of PIF7, which promotes its translation
191. rx00616 (biochemical reaction): ET => ET
   modifier: Waterlogging
   note:restricted gas diffusion underwater leads to an accumulation of ethylene within flooded plant tissues
192. rx00550 (biochemical reaction): Geranylgeranyl-PP => Phytoene
   KEGG r10177, KEGG ath00906
193. rx00138: WRKY33[AT2G38470] [nucleus] (s_WRKY33_nuc_p) => WRKY33[AT2G38470] [nucleus] (s_WRKY33_nuc_pa)
   modifier: MPK3,6[AT2G43790,AT3G45640] [cytoplasm] (s_MPK36_cyt_pa)
194. rx00551 (biochemical reaction): CL => SL
   note:CL is then transported into the cytosol where it is converted in SLs and SL-like compounds by MAX1 and likely other as yet unidentified enzymes.
195. rx00140: ACS[AT1G01480,AT2G22810,AT3G49700,AT3G61510,AT4G08040,AT4G11280,AT4G26200,AT4G37770,AT5G65800] [cytoplasm] (s_ACS_cyt_p) => ACS[AT1G01480,AT2G22810,AT3G49700,AT3G61510,AT4G08040,AT4G11280,AT4G26200,AT4G37770,AT5G65800] [endoplasmic reticulum]
   modifier: MPK3,6[AT2G43790,AT3G45640] [cytoplasm] (s_MPK36_cyt_pa)
196. rx00552 (biochemical reaction): Abscisic aldehyde => ABA [cytoplasm]
   modifier: AAO[AT1G04580,AT2G27150,AT5G20960] [cytoplasm]
   KEGG r06957, KEGG ath00906
   note:Carotenoid biosynthesis
197. rx00142: ERF5[AT5G47230] [cytoplasm] (s_ERF5_cyt_p) => ERF5[AT5G47230] [cytoplasm] (s_ERF5_cyt_pa)
   modifier: MPK3,6[AT2G43790,AT3G45640] [cytoplasm] (s_MPK36_cyt_pa)
198. rx00553 (biochemical reaction): Xanthoxin => Abscisic aldehyde
   modifier: ABA2[AT1G52340]
   KEGG r06954, KEGG ath00906
   note:Carotenoid biosynthesis
199. rx00144: ERF104[AT5G61600] [cytoplasm] (s_ERF104_cyt_p) => ERF104[AT5G61600] [cytoplasm] (s_ERF104_cyt_pa)
   modifier: MPK3,6[AT2G43790,AT3G45640] [cytoplasm] (s_MPK36_cyt_pa)
200. rx00554 (biochemical reaction): 9-cis-Violaxanthin => Xanthoxin
   modifier: NCED[AT1G30100,AT1G78390,AT3G14440,AT3G24220,AT4G18350,AT4G19170]
   KEGG r06953, KEGG ath00906
   note:Carotenoid biosynthesis
201. rx00146: ERF105[AT5G51190] [cytoplasm] (s_ERF105_cyt_p) => ERF105[AT5G51190] [cytoplasm] (s_ERF105_cyt_pa)
   modifier: MPK3,6[AT2G43790,AT3G45640] [cytoplasm] (s_MPK36_cyt_pa)
202. rx00555 (biochemical reaction): Violaxanthin => Antheraxanthin
   modifier: VDE1[AT1G08550]
   KEGG r07178, KEGG ath00906
   note:Carotenoid biosynthesis
203. rx00164: GRX480[AT1G28480] [nucleus] (s_GRX480_nuc_p) => GRX480[AT1G28480] [nucleus] (s_GRX480_nuc_pa)
   modifier: ROS [cytoplasm]
204. rx00165: WAK1[AT1G21250,AT1G21270] [cytoplasm] (s_WAK1_cyt_p) => WAK1[AT1G21250,AT1G21270] [cytoplasm] (s_WAK1_cyt_pa)
   modifier: OG
205. rx00166: WAK1[AT1G21250,AT1G21270] [cytoplasm] (s_WAK1_cyt_p) => WAK1[AT1G21250,AT1G21270] [cytoplasm] (s_WAK1_cyt_pa)
   modifier: MPK3,6[AT2G43790,AT3G45640] [cytoplasm] (s_MPK36_cyt_pa)
206. rx00542 (biochemical reaction): L-arogenate [cytoplasm] => Tyr
   modifier: TYRAAT1,2[AT1G15710,AT5G34930]
   KEGG R00732
   note:The two Arabidopsis thaliana arogenate dehydrogenases TyrAAT1 and TyrAAT2 [...] plant arogenate dehydrogenases [...] that catalyses the oxidative decarboxylation of arogenate into tyrosine in presence of NADP.
207. rx00169: CDPK[AT1G35670,AT2G17290,AT3G10660,AT4G09570,AT4G35310,AT5G04870,SOTUB12G031760.1.1] [cytoplasm] (s_CDPK_cyt_p) => CDPK[AT1G35670,AT2G17290,AT3G10660,AT4G09570,AT4G35310,AT5G04870,SOTUB12G031760.1.1] [cytoplasm] (s_CDPK_cyt_pa)
   modifier: Ca2+ [cytoplasm]
208. rx00170: CRT[AT1G08450,AT1G09210,AT1G56340] [cytoplasm] (s_CRT_cyt_p) => CRT[AT1G08450,AT1G09210,AT1G56340] [cytoplasm] (s_CRT_cyt_pa)
   modifier: Ca2+ [cytoplasm]
209. rx00556 (biochemical reaction): Antheraxanthin => Zeaxanthin
   modifier: VDE1[AT1G08550]
   KEGG r07179, KEGG ath00906
   note:Carotenoid biosynthesis
210. rx00557 (biochemical reaction): Antheraxanthin => Violaxanthin
   modifier: ZEP[AT5G67030,SOLYC02G090890.1.1,SOTUB02G031970.1.1]
   KEGG r06947, KEGG ath00906
   note:Carotenoid biosynthesis
211. rx00173 (non-covalent binding): CML[AT1G66410,AT3G01830,AT4G20780,SOTUB02G034770.1.1] + Ca2+ [cytoplasm] => CML|Ca2+ [cytoplasm]
   note:fix-form:complex-substrate-active
212. rx00174: RBOH[AT1G09090,AT1G19230,AT1G64060,AT3G45810,AT4G11230,AT4G25090,AT5G07390,AT5G47910,AT5G51060,AT5G60010,SOTUB06G025550.1.1,SOTUB06G025580.1.1,SOTUB08G028720.1.1] [apoplast] (s_RBOH_ap_p) => RBOH[AT1G09090,AT1G19230,AT1G64060,AT3G45810,AT4G11230,AT4G25090,AT5G07390,AT5G47910,AT5G51060,AT5G60010,SOTUB06G025550.1.1,SOTUB06G025580.1.1,SOTUB08G028720.1.1] [apoplast] (s_RBOH_ap_pa)
   modifier: CDPK[AT1G35670,AT2G17290,AT3G10660,AT4G09570,AT4G35310,AT5G04870,SOTUB12G031760.1.1] [cytoplasm] (s_CDPK_cyt_pa)
213. rx00558 (biochemical reaction): Zeaxanthin => Antheraxanthin
   modifier: ZEP[AT5G67030,SOLYC02G090890.1.1,SOTUB02G031970.1.1]
   KEGG r06946, KEGG ath00906
   note:Carotenoid biosynthesis
214. rx00559 (biochemical reaction): β-Cryptoxanthin => Zeaxanthin
   modifier: BETA-OHASE[AT1G31800,AT4G25700,AT5G52570]
   KEGG r07559, KEGG ath00906
   note:Carotenoid biosynthesis
215. rx00560 (biochemical reaction): β-Carotene => β-Cryptoxanthin
   modifier: BETA-OHASE[AT1G31800,AT4G25700,AT5G52570]
   KEGG r07558, KEGG ath00906
   note:Carotenoid biosynthesis
216. rx00561 (biochemical reaction): γ-Carotene => β-Carotene
   modifier: LCY1[AT3G10230]
   KEGG r03824, KEGG ath00906
   note:Carotenoid biosynthesis
217. rx00180: WRKY8[AT5G46350] [nucleus] (s_WRKY8_nuc_p) => WRKY8[AT5G46350] [nucleus] (s_WRKY8_nuc_pa)
   modifier: CDPK[AT1G35670,AT2G17290,AT3G10660,AT4G09570,AT4G35310,AT5G04870,SOTUB12G031760.1.1] [cytoplasm] (s_CDPK_cyt_pa)
218. rx00181: WRKY28[AT4G18170] [nucleus] (s_WRKY28_nuc_p) => WRKY28[AT4G18170] [nucleus] (s_WRKY28_nuc_pa)
   modifier: CDPK[AT1G35670,AT2G17290,AT3G10660,AT4G09570,AT4G35310,AT5G04870,SOTUB12G031760.1.1] [cytoplasm] (s_CDPK_cyt_pa)
219. rx00182: WRKY48[AT5G49520] [nucleus] (s_WRKY48_nuc_p) => WRKY48[AT5G49520] [nucleus] (s_WRKY48_nuc_pa)
   modifier: CDPK[AT1G35670,AT2G17290,AT3G10660,AT4G09570,AT4G35310,AT5G04870,SOTUB12G031760.1.1] [cytoplasm] (s_CDPK_cyt_pa)
220. rx00183: CBP60G[AT5G26920] [nucleus] (s_CBP60G_nuc_p) => CBP60G[AT5G26920] [nucleus] (s_CBP60G_nuc_pa)
   modifier: CML|Ca2+ [cytoplasm]
221. rx00184: CAMTA3[AT2G22300,SOTUB04G020530.1.1] [cytoplasm] (s_CAMTA3_cyt_p) => CAMTA3[AT2G22300,SOTUB04G020530.1.1] [cytoplasm] (s_CAMTA3_cyt_pa)
   modifier: CML|Ca2+ [cytoplasm]
222. rx00562 (biochemical reaction): Lycopene => γ-Carotene
   modifier: LCY1[AT3G10230]
   KEGG r05341, KEGG ath00906
   note:Carotenoid biosynthesis
223. rx00563 (biochemical reaction): all-trans-Neurosporene => Lycopene
   modifier: ZDS1[AT3G04870]
   KEGG r04800, KEGG ath00906
   note:Carotenoid biosynthesis
224. rx00235: EIN3(like)[AT2G27050,AT3G20770] [nucleus] (s_EIN3like_nuc_p) => EIN3(like)[AT2G27050,AT3G20770] [nucleus] (s_EIN3like_nuc_pa)
   modifier: MPK3,6[AT2G43790,AT3G45640] [cytoplasm] (s_MPK36_cyt_pa)
225. rx00564 (biochemical reaction): all-trans-zeta-Carotene => all-trans-Neurosporene
   modifier: ZDS1[AT3G04870]
   KEGG r04798, KEGG ath00906
   note:Carotenoid biosynthesis
226. rx00238: BIK1[AT2G39660] [cytoplasm] (s_BIK1_cyt_p) => BIK1[AT2G39660] [cytoplasm] (s_BIK1_cyt_pa)
   modifier: BAK1|FLS2|flg22
227. rx00239: RBOH[AT1G09090,AT1G19230,AT1G64060,AT3G45810,AT4G11230,AT4G25090,AT5G07390,AT5G47910,AT5G51060,AT5G60010,SOTUB06G025550.1.1,SOTUB06G025580.1.1,SOTUB08G028720.1.1] [apoplast] (s_RBOH_ap_p) => RBOH[AT1G09090,AT1G19230,AT1G64060,AT3G45810,AT4G11230,AT4G25090,AT5G07390,AT5G47910,AT5G51060,AT5G60010,SOTUB06G025550.1.1,SOTUB06G025580.1.1,SOTUB08G028720.1.1] [apoplast] (s_RBOH_ap_pa)
   modifier: Ca2+ [cytoplasm]
228. rx00243: MYB33,44,65[AT3G11440,AT5G06100,AT5G67300,SOTUB06G030530.1.1] [cytoplasm] (s_MYB334465_cyt_p) => MYB33,44,65[AT3G11440,AT5G06100,AT5G67300,SOTUB06G030530.1.1] [cytoplasm] (s_MYB334465_cyt_pa)
   modifier: MPK3,6[AT2G43790,AT3G45640] [cytoplasm] (s_MPK36_cyt_pa)
229. rx00389: AHP[AT1G03430,AT1G80100,AT3G16360,AT3G21510,AT3G29350,AT5G39340] [cytoplasm] (s_AHP_cyt_p) => AHP[AT1G03430,AT1G80100,AT3G16360,AT3G21510,AT3G29350,AT5G39340] [cytoplasm] (s_AHP_cyt_pa)
   modifier: AHK2,3,4[AT1G27320,AT2G01830,AT5G35750] [endoplasmic reticulum] (s_AHK234_er_pa)
   KEGG k14490
   note:-
230. rx00392: ARR-A[AT1G10470,AT1G19050,AT1G59940,AT1G74890,AT2G40670,AT2G41310,AT3G48100,AT3G56380,AT3G57040,AT5G62920] [nucleus] (s_ARRA_nuc_p) => ARR-A[AT1G10470,AT1G19050,AT1G59940,AT1G74890,AT2G40670,AT2G41310,AT3G48100,AT3G56380,AT3G57040,AT5G62920] [nucleus] (s_ARRA_nuc_pa)
   modifier: AHP[AT1G03430,AT1G80100,AT3G16360,AT3G21510,AT3G29350,AT5G39340] [cytoplasm] (s_AHP_cyt_pa)
231. rx00393: ARR-B[AT1G49190,AT1G67710,AT2G01760,AT2G25180,AT2G27070,AT3G16857,AT3G62670,AT4G16110,AT4G31920,AT5G07210,AT5G58080] [nucleus] (s_ARRB_nuc_p) => ARR-B[AT1G49190,AT1G67710,AT2G01760,AT2G25180,AT2G27070,AT3G16857,AT3G62670,AT4G16110,AT4G31920,AT5G07210,AT5G58080] [nucleus] (s_ARRB_nuc_pa)
   modifier: AHP[AT1G03430,AT1G80100,AT3G16360,AT3G21510,AT3G29350,AT5G39340] [nucleus]
   KEGG k14491
   note:-
232. rx00010: EIN2[AT5G03280] [endoplasmic reticulum] (s_EIN2_er_pa) => EIN2[AT5G03280] [endoplasmic reticulum] (s_EIN2_er_p)
   modifier: CTR|ETR [endoplasmic reticulum] (s_CTRETR_er_ca)
233. rx00062: WD/bHLH/MYB [nucleus] (s_WDbHLHMYB_nuc_ca) => WD/bHLH/MYB [nucleus] (s_WDbHLHMYB_nuc_c)
   modifier: JAZ[AT1G17380,AT1G19180,AT1G30135,AT1G48500,AT1G70700,AT1G72450,AT1G74950,AT2G34600,AT3G17860,AT3G43440,AT5G13220,AT5G20900] [nucleus]
234. rx00388: AHK2,3,4[AT1G27320,AT2G01830,AT5G35750] [endoplasmic reticulum] (s_AHK234_er_pa) => AHK2,3,4[AT1G27320,AT2G01830,AT5G35750] [endoplasmic reticulum] (s_AHK234_er_p)
   modifier: AHP[AT1G03430,AT1G80100,AT3G16360,AT3G21510,AT3G29350,AT5G39340] [cytoplasm] (s_AHP_cyt_pa)
235. rx00390: ARR-B[AT1G49190,AT1G67710,AT2G01760,AT2G25180,AT2G27070,AT3G16857,AT3G62670,AT4G16110,AT4G31920,AT5G07210,AT5G58080] [nucleus] (s_ARRB_nuc_pa) => ARR-B[AT1G49190,AT1G67710,AT2G01760,AT2G25180,AT2G27070,AT3G16857,AT3G62670,AT4G16110,AT4G31920,AT5G07210,AT5G58080] [nucleus] (s_ARRB_nuc_p)
   modifier: ARR-A[AT1G10470,AT1G19050,AT1G59940,AT1G74890,AT2G40670,AT2G41310,AT3G48100,AT3G56380,AT3G57040,AT5G62920] [nucleus] (s_ARRA_nuc_pa)
   KEGG k14492
   note:-
236. rx00012: (nothing) => EBF[AT2G25490,AT5G25350]
   modifier: EIN5[AT1G54490]
237. rx00013: (nothing) => EBF[AT2G25490,AT5G25350]
   modifier: EIN3(like)[AT2G27050,AT3G20770] [nucleus] (s_EIN3like_nuc_pa)
238. rx00019: (nothing) => ERF/EDF[AT1G04370,AT1G13260,AT1G25560,AT1G68840,AT2G44840,AT3G23220,AT3G23230,AT3G23240,AT3G25730,AT4G17500,AT5G43410,AT5G47220,AT5G61600]
   modifier: EIN3(like)[AT2G27050,AT3G20770] [nucleus] (s_EIN3like_nuc_pa)
239. rx00025: (nothing) => PDF1.2[AT2G26020,AT5G44420,AT5G44430]
   modifier: ERF/EDF[AT1G04370,AT1G13260,AT1G25560,AT1G68840,AT2G44840,AT3G23220,AT3G23230,AT3G23240,AT3G25730,AT4G17500,AT5G43410,AT5G47220,AT5G61600]
240. rx00028: (nothing) => LOX[AT1G17420,AT1G55020,AT1G67560,AT1G72520,AT3G22400,AT3G45140,SOTUB03G034620.1.1] [cytoplasm] (s_LOX_cyt_p)
   modifier: MYC2[AT1G32640] [nucleus] (s_MYC2_nuc_pa)
241. rx00617: Thermotolerance => Thermotolerance
   modifier: HSFA6b[AT3G22830]
242. rx00046: (nothing) => JAZ[AT1G17380,AT1G19180,AT1G30135,AT1G48500,AT1G70700,AT1G72450,AT1G74950,AT2G34600,AT3G17860,AT3G43440,AT5G13220,AT5G20900] [nucleus]
   modifier: MYC2[AT1G32640] [nucleus] (s_MYC2_nuc_pa)
243. rx00049: (nothing) => CLH[AT1G19670]
   modifier: MYC2[AT1G32640] [nucleus] (s_MYC2_nuc_pa)
244. rx00050: (nothing) => JR1[AT3G16470]
   modifier: MYC2[AT1G32640] [nucleus] (s_MYC2_nuc_pa)
245. rx00051: (nothing) => PR13[AT1G72260]
   modifier: MYC2[AT1G32640] [nucleus] (s_MYC2_nuc_pa)
246. rx00052: (nothing) => VSP[AT5G24770,AT5G24780]
   modifier: MYC2[AT1G32640] [nucleus] (s_MYC2_nuc_pa)
247. rx00006 (non-covalent binding): ETR[AT1G04310,AT1G66340,AT2G40940,AT3G04580,AT3G23150] [endoplasmic reticulum] (s_ETR_er_pa) + CTR[AT5G03730] => CTR|ETR [endoplasmic reticulum] (s_CTRETR_er_c)
248. rx00063: (nothing) => Anthocyanin-accumulation
   modifier: WD/bHLH/MYB [nucleus] (s_WDbHLHMYB_nuc_ca)
249. rx00064: (nothing) => Trichome-initiation
   modifier: WD/bHLH/MYB [nucleus] (s_WDbHLHMYB_nuc_ca)
250. rx00098: (nothing) => WRKY70[AT3G56400]
   modifier: NPR1|TGA2,5,6 [nucleus] (s_NPR1TGA256_nuc_ca)
251. rx00101: (nothing) => PR1[AT2G14580,AT2G14610,SOTUB09G006090.1.1,SOTUB09G006100.1.1,SOTUB09G006110.1.1] [cytoplasm] (s_PR1_cyt_pa)
   modifier: NPR1|TGA2,5,6 [nucleus] (s_NPR1TGA256_nuc_ca)
252. rx00102: (nothing) => PR2[AT3G57260]
   modifier: NPR1|TGA2,5,6 [nucleus] (s_NPR1TGA256_nuc_ca)
253. rx00103: (nothing) => PR5[AT1G75040]
   modifier: NPR1|TGA2,5,6 [nucleus] (s_NPR1TGA256_nuc_ca)
254. rx00111: (nothing) => TAS3[AT3G17185,AT5G49615]
   modifier: MIR390[AT2G38325,AT5G58465] [cytoplasm] (s_MIR390_cyt_nc)
255. rx00565 (biochemical reaction): all-trans-Phytofluene => all-trans-zeta-Carotene
   modifier: PDS[AT4G14210]
   KEGG r04787, KEGG ath00906
   note:Carotenoid biosynthesis
256. rx00124: (nothing) => WRKY53[AT4G23810]
   modifier: MAPKKK8[AT4G08500] [cytoplasm] (s_MAPKKK8_cyt_pa)
257. rx00126: (nothing) => SEN4[AT4G30270]
   modifier: WRKY57[AT1G69310]
258. rx00127: (nothing) => SAGs[AT5G14930,AT5G45890]
   modifier: WRKY57[AT1G69310]
259. rx00135: (nothing) => PDF1.2[AT2G26020,AT5G44420,AT5G44430]
   modifier: ERF6[AT4G17490] [nucleus] (s_ERF6_nuc_pa)
260. rx00148: (nothing) => EDS1[AT3G48090] [cytoplasm] (s_EDS1_cyt_pa)
   modifier: CAMTA3[AT2G22300,SOTUB04G020530.1.1] [nucleus]
261. rx00149: GST[AT1G02920,AT1G02930,AT1G17170,AT2G02930,AT2G47730,AT4G02520] [cytoplasm] (s_GST_cyt_p) => GST[AT1G02920,AT1G02930,AT1G17170,AT2G02930,AT2G47730,AT4G02520] [cytoplasm] (s_GST_cyt_pa)
   modifier: ROS [cytoplasm]
262. rx00153: (nothing) => MYB113[AT1G66370]
   modifier: ORA59[AT1G06160] [nucleus] (s_ORA59_nuc_pa)
263. rx00154: (nothing) => ERF096[AT5G43410]
   modifier: ORA59[AT1G06160] [nucleus] (s_ORA59_nuc_pa)
264. rx00155: (nothing) => PDF1.2[AT2G26020,AT5G44420,AT5G44430]
   modifier: ORA59[AT1G06160] [nucleus] (s_ORA59_nuc_pa)
265. rx00158: (nothing) => ERF1[AT3G23240,AT4G17500,SOTUB12G018730.1.1] [cytoplasm]
   modifier: EIN3(like)[AT2G27050,AT3G20770] [nucleus] (s_EIN3like_nuc_pa)
266. rx00160: (nothing) => WRKY33[AT2G38470] [nucleus] (s_WRKY33_nuc_p)
   modifier: WRKY33[AT2G38470] [nucleus] (s_WRKY33_nuc_pa)
267. rx00161: (nothing) => PAD4[AT3G52430] [nucleus]
   modifier: WRKY33[AT2G38470] [nucleus] (s_WRKY33_nuc_pa)
268. rx00163: (nothing) => DELLA[AT1G14920,AT1G66350,AT2G01570,AT3G03450,AT5G17490] [nucleus]
   modifier: MYC2[AT1G32640] [nucleus] (s_MYC2_nuc_pa)
269. rx00566 (biochemical reaction): Phytoene => all-trans-Phytofluene
   modifier: PDS[AT4G14210]
   KEGG r04786, KEGG ath00906
   note:Carotenoid biosynthesis
270. rx00186: (nothing) => EIN3(like)[AT2G27050,AT3G20770] [nucleus] (s_EIN3like_nuc_p)
   modifier: CAMTA3[AT2G22300,SOTUB04G020530.1.1] [nucleus]
271. rx00187: (nothing) => ICS[AT1G18870,AT1G74710]
   modifier: WRKY8[AT5G46350] [nucleus] (s_WRKY8_nuc_pa)
272. rx00188: (nothing) => ICS[AT1G18870,AT1G74710]
   modifier: WRKY28[AT4G18170] [nucleus] (s_WRKY28_nuc_pa)
273. rx00189: (nothing) => ICS[AT1G18870,AT1G74710]
   modifier: WRKY48[AT5G49520] [nucleus] (s_WRKY48_nuc_pa)
274. rx00190: (nothing) => ICS[AT1G18870,AT1G74710]
   modifier: CBP60G[AT5G26920] [nucleus] (s_CBP60G_nuc_pa)
275. rx00533 (biochemical reaction): CA [peroxisome] => CA-CoA
   modifier: 4CL[AT1G51680,AT1G62940,AT1G65060,AT3G21230,AT3G21240,AT4G05160,AT4G19010,AT5G63380]
   KEGG r02255, KEGG k01904
276. rx00193: (nothing) => ACO[AT1G05010,AT1G12010,AT1G62380,AT1G77330,AT2G19590,SOTUB07G018820.1.1] [endoplasmic reticulum]
   modifier: ERF/ORA59[AT1G06160,AT4G17490,AT5G47230,AT5G51190]
277. rx00534 (biochemical reaction): 3H3PP-CoA => 3O3PP-CoA
278. rx00196: (nothing) => COI1[AT2G39940] [nucleus]
   modifier: CML|Ca2+ [nucleus]
279. rx00206: (nothing) => ERF1[AT3G23240,AT4G17500,SOTUB12G018730.1.1] [cytoplasm]
   modifier: JAM[AT1G01260,AT2G46510,AT4G16430] [nucleus]
280. rx00209: (nothing) => OPR[AT1G76680,AT1G76690,AT2G06050]
   modifier: TGA2,5,6[AT3G12250,AT5G06950,AT5G06960] [nucleus]
281. rx00240: (nothing) => ICS[AT1G18870,AT1G74710]
   modifier: EIN3(like)[AT2G27050,AT3G20770] [nucleus] (s_EIN3like_nuc_pa)
282. rx00244: (nothing) => WRKY70[AT3G56400]
   modifier: MYB33,44,65[AT3G11440,AT5G06100,AT5G67300,SOTUB06G030530.1.1] [cytoplasm] (s_MYB334465_cyt_pa)
283. rx00245: (nothing) => WRKY46[AT2G46400]
   modifier: WRKY8[AT5G46350] [nucleus] (s_WRKY8_nuc_pa)
284. rx00246: (nothing) => WRKY46[AT2G46400]
   modifier: WRKY28[AT4G18170] [nucleus] (s_WRKY28_nuc_pa)
285. rx00247: (nothing) => WRKY46[AT2G46400]
   modifier: WRKY48[AT5G49520] [nucleus] (s_WRKY48_nuc_pa)
286. rx00248: (nothing) => ACS[AT1G01480,AT2G22810,AT3G49700,AT3G61510,AT4G08040,AT4G11280,AT4G26200,AT4G37770,AT5G65800] [cytoplasm] (s_ACS_cyt_p)
   modifier: WRKY33[AT2G38470] [nucleus] (s_WRKY33_nuc_pa)
287. rx00250: (nothing) => ORA59[AT1G06160] [nucleus] (s_ORA59_nuc_pa)
   modifier: MYC2[AT1G32640] [nucleus] (s_MYC2_nuc_pa)
288. rx00251: (nothing) => NAC019[AT1G52890] [nucleus]
   modifier: MYC2[AT1G32640] [nucleus] (s_MYC2_nuc_pa)
289. rx00252: (nothing) => NAC055[AT3G15500] [nucleus]
   modifier: MYC2[AT1G32640] [nucleus] (s_MYC2_nuc_pa)
290. rx00253: (nothing) => NAC072[AT4G27410] [nucleus]
   modifier: MYC2[AT1G32640] [nucleus] (s_MYC2_nuc_pa)
291. rx00254: (nothing) => ICS[AT1G18870,AT1G74710]
   modifier: NAC019[AT1G52890] [nucleus]
292. rx00255: (nothing) => ICS[AT1G18870,AT1G74710]
   modifier: NAC055[AT3G15500] [nucleus]
293. rx00256: (nothing) => ICS[AT1G18870,AT1G74710]
   modifier: NAC072[AT4G27410] [nucleus]
294. rx00257: (nothing) => SAGT[AT2G43820,AT2G43840]
   modifier: NAC019[AT1G52890] [nucleus]
295. rx00258: (nothing) => SAGT[AT2G43820,AT2G43840]
   modifier: NAC055[AT3G15500] [nucleus]
296. rx00259: (nothing) => SAGT[AT2G43820,AT2G43840]
   modifier: NAC072[AT4G27410] [nucleus]
297. rx00277: (nothing) => GA20ox[AT1G44090,AT1G60980,AT4G25420,AT5G07200,AT5G51810,SOTUB01G031210.1.1,SOTUB03G007160.1.1,SOTUB09G017710.1.1,SOTUB10G011620.1.1,SOTUB11G029030.1.1]
   modifier: miR167e-3p[MIR167E-3P]
298. rx00302: (nothing) => MYB33,44,65[AT3G11440,AT5G06100,AT5G67300,SOTUB06G030530.1.1] [cytoplasm] (s_MYB334465_cyt_pa)
   modifier: GA
299. rx00308: (nothing) => MYB33,44,65[AT3G11440,AT5G06100,AT5G67300,SOTUB06G030530.1.1] [cytoplasm] (s_MYB334465_cyt_p)
   modifier: miR6022[MIR6022-3P]
300. rx00309: (nothing) => NPR1[AT1G64280] [cytoplasm] (s_NPR1_cyt_p)
   modifier: WRKY6,18[AT4G31800] [nucleus]
   note:WRKY6 positively regulates NPR1 expression by directly binding to the W-boxes upstream of the NPR1 promoter.
301. rx00391: (nothing) => ARR-A[AT1G10470,AT1G19050,AT1G59940,AT1G74890,AT2G40670,AT2G41310,AT3G48100,AT3G56380,AT3G57040,AT5G62920] [nucleus] (s_ARRA_nuc_p)
   modifier: ARR-B[AT1G49190,AT1G67710,AT2G01760,AT2G25180,AT2G27070,AT3G16857,AT3G62670,AT4G16110,AT4G31920,AT5G07210,AT5G58080] [nucleus] (s_ARRB_nuc_pa)
   KEGG k14492
   note:-
302. rx00394: (nothing) => PR1[AT2G14580,AT2G14610,SOTUB09G006090.1.1,SOTUB09G006100.1.1,SOTUB09G006110.1.1] [cytoplasm] (s_PR1_cyt_pa)
   modifier: ARR-B[AT1G49190,AT1G67710,AT2G01760,AT2G25180,AT2G27070,AT3G16857,AT3G62670,AT4G16110,AT4G31920,AT5G07210,AT5G58080] [nucleus] (s_ARRB_nuc_pa)
303. rx00157: (nothing) => NAC032[AT1G77450]
   modifiers: ORA59[AT1G06160] [nucleus] (s_ORA59_nuc_pa), SCL14|TGA2,5,6
304. rx00315 (biochemical reaction): 9-cis-β-carotene => 9-cis-10′-apo-β-carotenal
   modifier: CCD[AT2G44990,AT4G32810]
305. rx00316 (biochemical reaction): 9-cis-10′-apo-β-carotenal => CL
   modifier: CCD[AT2G44990,AT4G32810]
306. rx00318: D14[AT3G03990] [cytoplasm] (s_D14_cyt_p) => D14[AT3G03990] [cytoplasm] (s_D14_cyt_pa)
   modifier: SL
307. rx00328 (biochemical reaction): prenyl-tRNA => cis-prenyl-tRNA
   KEGG map00908, KEGG r08077
308. rx00329 (biochemical reaction): cis-prenyl-tRNA => cZ-ribotide
   KEGG map00908, KEGG r08078
309. rx00331 (biochemical reaction): cZ-ribotide => cZ
   modifier: LOG[AT2G28305,AT2G35990,AT2G37210,AT3G53450,AT4G35190,AT5G06300,AT5G11950,AT5G26140]
310. rx00332 (biochemical reaction): cZ-riboside => cZ
   KEGG r08080, KEGG ath00908, KEGG map00908
311. rx00334 (degradation): cZ => Ade
   modifier: CKX[AT1G75450,AT2G19500,AT2G41510,AT3G63440,AT4G29740,AT5G21482,AT5G56970]
   note:Cytokinin oxidases/dehydrogenases (CKX) catalyze the irreversible degradation of the cytokinins isopentenyladenine, zeatin, and their ribosides in a single enzymatic step by oxidative side chain cleavage.
312. rx00342 (biochemical reaction): DZ => DZ-ribotide
   modifier: APT[AT1G27450,AT1G80050,AT4G12440,AT4G22570,AT5G11160]
   note:In this study, we provide multiple lines of evidence to verify that the APRT (Adenine phosphoribosyltransferase) family proteins, particularly APT1, catalyze the conversion from CK bases to nucleotides, which functions in the opposite way to LONELY GUY (LOG) enzymes.
313. rx00618: (nothing) => HSF[AT2G26150] [cytoplasm] (s_HSF_cyt_pa)
   modifiers: PIF7[AT5G61270], PIF3,4[AT1G09530,SOTUB07G016670.1.1] [cytoplasm] (s_PIF34_cyt_pa)
   note:High temperatures promote the reversion of phyB back to its inactive state, leaving PIF4 and PIF7 free to transcribe thermomorphogenesis promoting genes
314. rx00343 (biochemical reaction): DZ-ribotide => DZ
   modifier: LOG[AT2G28305,AT2G35990,AT2G37210,AT3G53450,AT4G35190,AT5G06300,AT5G11950,AT5G26140]
315. rx00344 (biochemical reaction): DZ-riboside => DZ
   KEGG r08074, KEGG ath00908, KEGG map00908
316. rx00354 (biochemical reaction): tZ => tZ-ribotide
   modifier: APT[AT1G27450,AT1G80050,AT4G12440,AT4G22570,AT5G11160]
   note:In this study, we provide multiple lines of evidence to verify that the APRT (Adenine phosphoribosyltransferase) family proteins, particularly APT1, catalyze the conversion from CK bases to nucleotides, which functions in the opposite way to LONELY GUY (LOG) enzymes.
317. rx00535 (biochemical reaction): 3O3PP-CoA => BA-CoA [cytoplasm]
   modifier: KAT[AT1G04710,AT2G33150,AT5G48880]
   note:We have shown that the accumulation of BGs and HBACs in seeds depends on CTS, AIM1, and KAT2, which mediate the transport into peroxisomes of CA and its subsequent oxidation and thiolysis. | In this study, we describe the identification and characterization of a petunia 3-ketoacyl-CoA thiolase (PhKAT1), which plays an important role in the β-oxidative pathway leading to the production of benzoyl-CoA from 3-oxo-3-phenylpropionyl-CoA (benzoylacetyl-CoA).
318. rx00355 (biochemical reaction): tZ-ribotide => tZ
   modifier: LOG[AT2G28305,AT2G35990,AT2G37210,AT3G53450,AT4G35190,AT5G06300,AT5G11950,AT5G26140]
319. rx00536 (biochemical reaction): BA-CoA [peroxisome] => BA [peroxisome]
   modifier: DHNAT2[AT5G48950]
   note:AtDHNAT2 also displayed activity towards benzoyl-CoA, although the measured value was approximately an order of magnitude lower than that obtained with DHNA-CoA as the substrate.
320. rx00011 (non-covalent binding): ETP[AT3G18910,AT3G18980] => ETP|SCF
321. rx00356 (biochemical reaction): tZ-riboside => tZ
   KEGG r08073, KEGG ath00908, KEGG map00908
322. rx00358 (degradation): tZ => Ade
   modifier: CKX[AT1G75450,AT2G19500,AT2G41510,AT3G63440,AT4G29740,AT5G21482,AT5G56970]
   note:Cytokinin oxidases/dehydrogenases (CKX) catalyze the irreversible degradation of the cytokinins isopentenyladenine, zeatin, and their ribosides in a single enzymatic step by oxidative side chain cleavage.
323. rx00366 (biochemical reaction): iP => iP-ribotide
   modifier: APT[AT1G27450,AT1G80050,AT4G12440,AT4G22570,AT5G11160]
   note:In this study, we provide multiple lines of evidence to verify that the APRT (Adenine phosphoribosyltransferase) family proteins, particularly APT1, catalyze the conversion from CK bases to nucleotides, which functions in the opposite way to LONELY GUY (LOG) enzymes.
324. rx00367 (biochemical reaction): iP-ribotide => iP
   modifier: LOG[AT2G28305,AT2G35990,AT2G37210,AT3G53450,AT4G35190,AT5G06300,AT5G11950,AT5G26140]
325. rx00016 (non-covalent binding): EBF[AT2G25490,AT5G25350] => EBF|SCF
326. rx00368 (biochemical reaction): iP-riboside => iP
   KEGG r08072, KEGG ath00908, KEGG map00908

This is PSSTODO (SBML model, repository NIB-SI/skm-pss-adapters). (part 4 of 9)